EC 2.7.11.5: [Isocitrate dehydrogenase (NADP+)] kinase (BRENDA)

Protein:
- Salmonella enterica subsp. enterica serovar Typhimurium, Escherichia coli [Wang 1982, Miller 2000, Singh 2001, Singh 2002, Cozzone 2005, Yates 2011, Zheng 2012]
- JM109; Escherichia coli, Escherichia coli JM109 [Oudot 1999]
- K-12; ML308, ATCC 15224; Escherichia coli [El-Mansi 1998]
- ML308, ATCC 15224; Escherichia coli [Nimmo 1984a, Nimmo 1984b]
- ST2010R; Escherichia coli, Escherichia coli ST2010R [Miller 1996]
- wild-type and mutants; Escherichia coli, Escherichia coli W3550 [Ikeda 1992]
- aceK (P11071) (JM109); Escherichia coli, Escherichia coli JM109 [Oudot 2001]
- aceK (Q63Y16); Burkholderia pseudomallei [Yates 2011]
- aceK (Q8X607); Escherichia coli, Escherichia coli 0157:H7 [Zheng 2010]
- icd (P08200); Escherichia coli [Yin 2016]

Natural substrates and products:
- AceK is a bifunctional enzyme, that phosphorylates and dephosphorylates isocitrate dehydrogenase with its unique active site that harbours both the kinase and ATP/ADP-dependent phosphatase activities; Escherichia coli [Zheng 2012]
- ATP + [isocitrate dehydrogenase (NADP+)] -> ADP + [isocitrate dehydrogenase (NADP+)] phosphate; Escherichia coli [Yin 2016]
- ATP + [isocitrate dehydrogenase (NADP+)] -> ADP + [isocitrate dehydrogenase (NADP+)] phosphate (reversible phosphorylation of isocitrate dehydrogenase plays a major role in the control of the Krebs cycle and glyoxylate pathways); Salmonella enterica subsp. enterica serovar Typhimurium [Wang 1982]
- ATP + [isocitrate dehydrogenase (NADP+)] <=> ADP + [isocitrate dehydrogenase (NADP+)] phosphate; Escherichia coli, Escherichia coli JM109, Burkholderia pseudomallei, Escherichia coli 0157:H7 [Nimmo 1984a, El-Mansi 1998, Miller 2000, Oudot 2001, Singh 2001, Yates 2011, Zheng 2010]
- ATP + [isocitrate dehydrogenase (NADP+)] <=> ADP + [isocitrate dehydrogenase (NADP+)] phosphate (Escherichia coli AceK can cross-phosphorylate Burkholderia pseudomallei IDH); Escherichia coli [Yates 2011, Zheng 2012]
- ATP + [isocitrate dehydrogenase (NADP+)] <=> ADP + [isocitrate dehydrogenase (NADP+)] phosphate (controls the oxidative metabolism, exibits a high intrinsic ATPase activity); Escherichia coli, Escherichia coli JM109 [Oudot 1999]
- ATP + [isocitrate dehydrogenase (NADP+)] <=> ADP + [isocitrate dehydrogenase (NADP+)] phosphate (phosphorylation of isocitrate dehydrogenase during growth on acetate is to render this enzyme rate-limiting in the citric acid cycle, this should cause an increase in the level of isocitrate and divert the flux of carbon through the glyoxylate bypass); Escherichia coli [Nimmo 1984b, Singh 2002]
- ATP + [isocitrate dehydrogenase (NADP+)] <=> ADP + [isocitrate dehydrogenase (NADP+)] phosphate (reversible phosphorylation of isocitrate dehydrogenase plays a major role in the control of the Krebs cycle and glyoxylate pathways); Escherichia coli, Escherichia coli W3550, Escherichia coli ST2010R [Ikeda 1992, Miller 1996]

Substrates and products:
- AceK exhibits ATPase activity; Escherichia coli [Zheng 2012]
- AceK kinase assay is coupled to ICDH activity, whereby the reduction of NADP+ to NADPH is monitored. When AceK phosphorylates ICDH, the activity of ICDH is inhibited. Structure comparisons of Burkholderia pseudomallei ICDH and Echerichia coli ICDH substrates, overview. Bacillus subtilis ICDH and Acidithiobacillus thiooxidans ICDH are poor substrates for AceK; Escherichia coli [Yates 2011]
- bifunctional AceK possesses the two opposing activities of protein kinase and phosphatase within one protein, and specifically recognizes only intact ICDH. Additionally, AceK has strong ATPase activity; Escherichia coli, Escherichia coli 0157:H7 [Zheng 2010]
- uses only ATP, no other nucleoside triphospates as only very poor phosphate donors for the kinase activity, GTP and UTP can activate the phosphatase activity to some extent; Escherichia coli [Nimmo 1984b]
- ATP + [isocitrate dehydrogenase (NADP+)] -> ADP + [isocitrate dehydrogenase (NADP+)] phosphate; Salmonella enterica subsp. enterica serovar Typhimurium [Wang 1982]
- ATP + [isocitrate dehydrogenase (NADP+)] <=> ADP + [isocitrate dehydrogenase (NADP+)] phosphate; Escherichia coli, Escherichia coli W3550, Escherichia coli ST2010R, Escherichia coli JM109 [Nimmo 1984b, Ikeda 1992, Miller 1996, Oudot 1999, Singh 2002, Zheng 2012]
- ATP + [isocitrate dehydrogenase (NADP+)] <=> ADP + [isocitrate dehydrogenase (NADP+)] phosphate (Ser113 from Escherichia coli class A ICDH is the target of phosphorylation by AceK and is structurally conserved among all ICDHs. Burkholderia pseudomallei class A ICDH also exhibits the necessary structural elements required for Escherichia coli AceK recognition); Escherichia coli [Yates 2011]
- ATP + [isocitrate dehydrogenase (NADP+)] <=> ADP + [isocitrate dehydrogenase (NADP+)] phosphate (The substrate recognition loop of AceK binds to the ICDH dimer, allowing higher order substrate recognition and interaction, and inducing critical conformational change at the phosphorylation site of ICDH); Escherichia coli, Escherichia coli 0157:H7 [Zheng 2010]
- ATP + [isocitrate dehydrogenase (NADP+)]IS -> ADP + [isocitrate dehydrogenase (NADP+)]IS phosphate; Escherichia coli [Miller 2000]
- ATP + [isocitrate dehydrogenase (NADP+)]N115L -> ADP + [isocitrate dehydrogenase (NADP+)]N115L phosphate; Escherichia coli [Miller 2000]
- ATP + [isocitrate dehydrogenase (NADP+)]N15L -> [isocitrate dehydrogenase (NADP+)]N15L phosphate; Escherichia coli [Miller 2000]
- ATP + Bacillus subtilis [isocitrate dehydrogenase (NADP+)] -> ADP + Bacillus subtilis [isocitrate dehydrogenase (NADP+)] phosphate (BsIDH is a much poorer substrate for the enzyme than EcIDH); Escherichia coli [Singh 2001, Singh 2002]

Cofactors:
- ADP (AceK is strictly ATP/ADP-dependent); Escherichia coli [Zheng 2012]
- ADP (isocitrate dehydrogenase phosphatase requires a nucleotide for activity); Escherichia coli [Nimmo 1984b]
- ATP; Escherichia coli, Burkholderia pseudomallei [Yates 2011]
- ATP (ATP-binding site, structure modeling, overview); Escherichia coli [Zheng 2010]
- ATP (AceK is strictly ATP/ADP-dependent. Conserved Lys336 in the ATP binding site interacts with and stabilizes the alpha-phosphate of enzyme-bound ATP); Escherichia coli [Zheng 2012]
- ATP (isocitrate dehydrogenase phosphatase requires a nucleotide for activity); Escherichia coli [Nimmo 1984b]

Metals and ions:
- Mn2+ or Ca2+ cannot replace Mg2+; Escherichia coli [Nimmo 1984b]
- Mg2+; Escherichia coli [Oudot 2001]
- Mg2+ (2 mM used in assay conditions); Escherichia coli [Yin 2016]
- Mg2+ (absolute requirement, isocitrate dehydrogenase phosphatase responds hyperbolically to Mg2+ ions); Escherichia coli [Nimmo 1984b]
- Mg2+ (required); Escherichia coli, Burkholderia pseudomallei [Yates 2011]
- Mg2+ (required, only one Mg2รพ is found in AceK, whereas two are present in ePKs); Escherichia coli [Zheng 2012]

Activators (+):
- 2-deoxy-D-glucose; Salmonella enterica subsp. enterica serovar Typhimurium [Wang 1982]
- acetate; Salmonella enterica subsp. enterica serovar Typhimurium [Wang 1982]
- alpha-methylglucoside; Salmonella enterica subsp. enterica serovar Typhimurium [Wang 1982]
- ethanol; Salmonella enterica subsp. enterica serovar Typhimurium [Wang 1982]

Inhibitors (-):
- 2-oxoglutarate (inhibits kinase activity); Escherichia coli [Nimmo 1984b]
- 3-phosphoglycerate; Escherichia coli [Miller 2000]
- 5,5'-dithio-bis(2-nitrobenzoic acid); Escherichia coli [Oudot 1999]
- [isocitrate dehydrogenase (NADP+)] phosphate (wild-type); Escherichia coli [Miller 1996]
- ADP (kinase hyperbolically inhibited); Escherichia coli [Nimmo 1984b]
- AMP; Escherichia coli [Miller 2000]
- AMP (acts as an AceK phosphatase activator and kinase inhibitor, AMP binds in an allosteric site between the two AceK domains, allosteric AMP-binding site, structure modeling, overview); Escherichia coli [Zheng 2010]
- AMP (kinase hyperbolically inhibited); Escherichia coli [Nimmo 1984b]
- cupric 1,10 phenanthrolinate; Escherichia coli [Oudot 1999]
- DL-isocitrate (inhibits only kinase activity); Escherichia coli [Nimmo 1984b, Miller 2000]
- glyoxylate; Escherichia coli [Nimmo 1984b]
- glyoxylate (in combination with oxaloacetate); Salmonella enterica subsp. enterica serovar Typhimurium [Wang 1982]
- NADPH; Escherichia coli [Nimmo 1984b]
- NADPH (inhibits both IDH kinase and IDH phosphatase); Escherichia coli [Miller 2000]
- oxaloacetate; Salmonella enterica subsp. enterica serovar Typhimurium [Wang 1982]
- oxaloacetate (inhibits kinase activity); Escherichia coli [Nimmo 1984b]
- phosphoenolpyruvate (kinase hyperbolically inhibited); Escherichia coli [Nimmo 1984b]
- pyruvate; Salmonella enterica subsp. enterica serovar Typhimurium, Escherichia coli [Wang 1982, Miller 2000]
- pyruvate (inhibits kinase activity); Escherichia coli [Nimmo 1984b]

Ki:
- 0.008 mM for AMP (pH 7.5, 37°C); Escherichia coli [Miller 2000]
- 0.011 mM for isocitrate (pH 7.5, 37°C, mutant AceK4, kinase activity); Escherichia coli [Miller 2000]
- 0.015 mM for isocitrate (pH 7.5, 37°C, mutant AceK3, kinase activity); Escherichia coli [Miller 2000]
- 0.016 mM for isocitrate (pH 7.5, 37°C, wild-type, kinase activity); Escherichia coli [Miller 2000]
- 0.02 mM for AMP (pH 7.5, 37°C, mutant AceK4, kinase activity); Escherichia coli [Miller 2000]
- 0.023 mM for DL-isocitrate (pH 7.3, 37°C); Escherichia coli [Nimmo 1984b]
- 0.042 mM for NADPH (pH 7.3, 37°C); Escherichia coli [Nimmo 1984b]
- 0.056 mM for AMP (pH 7.3, 37°C); Escherichia coli [Nimmo 1984b]
- 0.058 mM for NADPH (pH 7.5, 37°C, mutant AceK4, kinase activity); Escherichia coli [Miller 2000]
- 0.073 mM for NADPH (pH 7.5, 37°C, mutant AceK3, kinase activity); Escherichia coli [Miller 2000]
- 0.082 mM for NADPH (pH 7.5, 37°C, wild-type, kinase activity); Escherichia coli [Miller 2000]
- 0.17 mM for AMP (pH 7.5, 37°C, mutant AceK3, kinase activity); Escherichia coli [Miller 2000]
- 0.2 mM for pyruvate (pH 7.5, 37°C, wild-type, kinase activity); Escherichia coli [Miller 2000]
- 0.45 mM for ADP (pH 7.3, 37°C); Escherichia coli [Nimmo 1984b]
- 0.55 mM for phosphoenolpyruvate (pH 7.3, 37°C); Escherichia coli [Nimmo 1984b]
- 1 mM for 3-phosphoglycerate (pH 7.5, 37°C, wild-type, kinase activity); Escherichia coli [Miller 2000]
- 1 mM for pyruvate (pH 7.5, 37°C, mutant AceK4, kinase activity); Escherichia coli [Miller 2000]
- 20 mM for 3-phosphoglycerate (pH 7.5, 37°C, mutant AceK3, kinase activity); Escherichia coli [Miller 2000]
- 4 mM for 3-phosphoglycerate (pH 7.5, 37°C, mutant AceK4, kinase activity); Escherichia coli [Miller 2000]
- 4 mM for pyruvate (pH 7.5, 37°C, mutant AceK3, kinase activity); Escherichia coli [Miller 2000]

KM:
- 0.00023 mM for [isocitrate dehydrogenase (NADP+)] (pH 7.5, 37°C, wild-type and mutant AceK4, kinase activity); Escherichia coli [Miller 1996]
- 0.00025 mM for [isocitrate dehydrogenase (NADP+)] (pH 7.5, 37°C, mutant AceK3, kinase activity); Escherichia coli [Miller 1996]
- 0.00035 mM for [isocitrate dehydrogenase (NADP+)] (pH 7.3, 37°C, kinase activity); Escherichia coli [Nimmo 1984b]
- 0.00078 mM for [isocitrate dehydrogenase (NADP+)] (pH 7.5, 37°C, kinase activity at saturating ATP); Escherichia coli [Singh 2002]
- 0.0009 mM for [isocitrate dehydrogenase (NADP+)]N15L (pH 7.5, 37°C); Escherichia coli [Miller 2000]
- 0.0017 mM for [isocitrate dehydrogenase (NADP+)] (pH 7.5, 37°C); Escherichia coli [Miller 2000]
- 0.0026 mM for [isocitrate dehydrogenase (NADP+)] (at pH 7.0 and 37°C); Escherichia coli [Yin 2016]
- 0.0049 mM for Bacillus subtilis [isocitrate dehydrogenase (NADP+)] (pH 7.5, 37°C); Escherichia coli [Singh 2002]
- 0.0059 mM for [isocitrate dehydrogenase (NADP+)] (pH 7.5, 37°C); Escherichia coli [Singh 2002]
- 0.0069 mM for ATP (pH 7.5, 37°C, wild-type); Escherichia coli [Oudot 2001]
- 0.0087 mM for ATP (pH 7.5, 37°C, mutant D403A); Escherichia coli [Oudot 2001]
- 0.0098 mM for ATP (pH 7.5, 37°C, mutant Glu439Ala); Escherichia coli [Oudot 2001]
- 0.0147 mM for ATP (pH 7.5, 37°C, mutant Asn377Ala); Escherichia coli [Oudot 2001]
- 0.016 mM for ATP (pH 7.5, 37°C, wild-type, kinase activity); Escherichia coli [Miller 1996]
- 0.02 mM for [isocitrate dehydrogenase (NADP+)]IS (pH 7.5, 37°C); Escherichia coli [Miller 2000]
- 0.0582 mM for Bacillus subtilis [isocitrate dehydrogenase (NADP+)] (pH 7.5, 37°C, kinase activity at saturating ATP); Escherichia coli [Singh 2002]
- 0.088 mM for ATP (pH 7.3, 37°C); Escherichia coli [Nimmo 1984b]
- 0.1 mM for ATP (pH 7.5, 37°C, mutant AceK3, kinase activity); Escherichia coli [Miller 1996]
- 0.32 mM for ATP (pH 7.5, 37°C, mutant AceK4, kinase activity); Escherichia coli [Miller 1996]

Specific activity:
- 0.038 µmol/min/mg; Escherichia coli [Nimmo 1984a]
- 0.11-0.63 µmol/min/mg; Escherichia coli [Ikeda 1992]

Function:
- AceK and its complex with its protein substrate isocitrate dehydrogenase, IDH, interaction analysis, overview. Asp457-Asn462-Asp475 catalytic triad. In addition to this catalytic element, a phosphotransferase motif is also evident in AceK with sequence is 455PGDMLFKNFGV465. One of the most striking differences between AceK and the eukaryotic protein kinases family is the presence of loop beta3aalphaC in AceK. This regulatory loop shields and exposes ATP in the AMP-bound and AMP-free AceK structures, respectively, thereby acting as a regulator of catalytic function as it controls the accessibility to the ATP binding site. The regulatory domain of AceK contains binding pockets for small molecules that can regulate the function of the catalytic kinase domain of AceK; Escherichia coli [Zheng 2012]
- structures of AceK and its complex with ICDH. AceK contains a eukaryotic protein-kinase-like domain containing ATP and a regulatory domain with a distinct fold. AMP-mediated conformational change exposes and shields ATP, acting as a switch between AceK kinase and phosphatase activities, and ICDH-binding induces further conformational change for AceK activation. The substrate recognition loop of AceK binds to the ICDH dimer, allowing higher order substrate recognition and interaction, and inducing critical conformational change at the phosphorylation site of ICDH, structure-based recognition of Asp 477 being located at the ATP-binding site; Escherichia coli [Zheng 2010]
- evolution (AceK is significantly larger than typical eukaryotic protein kinases. Apart from the ATP-binding motif, AceK does not share sequence homology with any eukaryotic protein kinase or phosphatase); Escherichia coli [Zheng 2010]
- evolution (the N-terminal domain or regulatory domain of AceK represents a unique protein fold with no structural homologues All known and putative AceK proteins exist only in Gram-negative bacteria, close evolutionary relationship among Gram-negative bacterial AceK-IDH systems); Escherichia coli [Zheng 2012]
- evolution (the highly stringent AceK binding sites on ICDH are maintained only in Gram-negative bacteria); Escherichia coli [Yates 2011]
- metabolism (AceK controls the switch between the Krebs cycle and the glyoxylate bypass via regulation of isocitrate dehydrogenase through inactivating phosphorylation and activating dephosphorylation, pathway overview); Escherichia coli [Zheng 2012]
- metabolism (Escherichia coli isocitrate dehydrogenase kinase/phosphatase is a unique bifunctional enzyme that phosphorylates or dephosphorylates isocitrate dehydrogenase, ICDH, in response to environmental changes, resulting in the inactivation or, respectively, activation of ICDH1. ICDH inactivation short-circuits the Krebs cycle by enabling the glyoxlate bypass); Escherichia coli [Zheng 2010]
- physiological function (AceK controls the switch between the Krebs cycle and the glyoxylate bypass via regulation of isocitrate dehydrogenase through inactivating phosphorylation and activating dephosphorylation); Escherichia coli [Zheng 2012]
- physiological function (isocitrate dehydrogenase kinase/phosphatase, AceK, regulates entry into the glyoxylate bypass by reversibly phosphorylating isocitrate dehydrogenase, ICDH); Escherichia coli [Yates 2011]

Post-translational modification:
- phosphoprotein (reversible inactivation of the enzyme is due to reversible phosphorylation catalyzed by ICDH kinase/phosphatase. This activity requires ATP. Phosphorylation of the Ser113 residue renders the enzyme catalytically inactive as it prevents isocitrate from binding to the active site. This is a consequence of the negative charge carried on phosphoserine 113 and the conformational change associated with it. The ICDH molecule readily undergoes domain shift and/or induced-fit conformational changes to accomodate the binding changes of ICDH kinase/phosphatase); Escherichia coli [Cozzone 2005]

Variants:
- D403A (site-directed mutagenesis); Escherichia coli [Oudot 2001]
- D475A (site-directed mutagenesis, the mutant shows completely reduced activity compared to the wild-type enzyme); Escherichia coli [Zheng 2010]
- D475A (the mutation in this signature motif completely abolishes kinase activity of the enzyme); Escherichia coli [Zheng 2012]
- D477A (site-directed mutagenesis, the mutant shows only slightly reduced activity compared to the wild-type enzyme); Escherichia coli [Zheng 2010]
- E439A (site-directed mutagenesis); Escherichia coli [Oudot 2001]
- E478A (site-directed mutagenesis, the mutant shows slightly increased activity compared to the wild-type enzyme); Escherichia coli [Zheng 2010]
- E497K/E499K (site-directed mutagenesis, the mutant shows about 75% reduced activity compared to the wild-type enzyme); Escherichia coli [Zheng 2010]
- K291A (site-directed mutagenesis, the mutant shows unaltered activity compared to the wild-type enzyme); Escherichia coli [Zheng 2010]
- K336A (site-directed mutagenesis, the mutant shows completely reduced activity compared to the wild-type enzyme); Escherichia coli [Zheng 2010]
- K346E (site-directed mutagenesis, the mutant shows only slightly reduced activity compared to the wild-type enzyme); Escherichia coli [Zheng 2010]
- N377A (site-directed mutagenesis); Escherichia coli [Oudot 2001]
- N462A (site-directed mutagenesis, the mutant shows about 75% reduced activity compared to the wild-type enzyme); Escherichia coli [Zheng 2010]

Subunits:
- architecture of the AceK structure as both a kinase domain and a regulatory domain. The domains exist as an inactive protein complex of a catalytic subunit and a regulatory subunit. Although the regulatory subunit is a separate protein, its binding of ligands facilitates activation of the catalytic subunit; Escherichia coli [Zheng 2010]
- x * 66000, SDS-PAGE; Escherichia coli [Yin 2016]
- dimer (2 * 66000, homodimer, SDS-PAGE); Escherichia coli [Nimmo 1984a, Oudot 1999, Oudot 2001]
- dimer (2 * 68800, homodimer, theoretical molecular mass); Escherichia coli [Oudot 1999]

Molecular weight:
- 135000 Da (gel filtration, glycerol density gradient centrifugation); Escherichia coli [Nimmo 1984a]
- 65000 Da; Escherichia coli [Zheng 2010]
- 66000 Da (2 * 66000, homodimer, SDS-PAGE); Escherichia coli [Nimmo 1984a, Oudot 1999, Oudot 2001]
- 66000 Da (x * 66000, SDS-PAGE); Escherichia coli [Yin 2016]
- 68800 Da (2 * 68800, homodimer, theoretical molecular mass); Escherichia coli [Oudot 1999]

pH optimum:
- 8-8.5 (kinase activity); Escherichia coli [Nimmo 1984b]

Storage:
- -20°C, stable for at least 3 months; Escherichia coli [Nimmo 1984a]
- 4°C, can be stored for several days without significant loss of activity; Escherichia coli [Nimmo 1984a]

Cloning:
- aceK gene; Escherichia coli [Miller 1996]
- bifunctional protein, expressed from the aceK gene; Escherichia coli [Ikeda 1992]
- expressed in Escherichia coli BL21(DE3) cells; Escherichia coli [Yin 2016]
- recombinant wild-type IDHK/P on overproducing plasmid pJCD4, expressed in Escherichia coli JM109; Escherichia coli [Oudot 1999]

Purification:
- partial, bifunctional protein; Escherichia coli [Nimmo 1984a, Ikeda 1992]

Names used:
- AceK; Escherichia coli, Burkholderia pseudomallei [Yates 2011, Zheng 2010, Zheng 2012, Yin 2016]
- bifunctional isocitrate dehydrogenase kinase/phosphatase; Escherichia coli, Burkholderia pseudomallei [Yates 2011, Zheng 2010]
- ICDH; Escherichia coli [Cozzone 2005]
- ICDH kinase/phosphatase; Escherichia coli [El-Mansi 1998]
- IDH kinase; Salmonella enterica subsp. enterica serovar Typhimurium [Wang 1982]
- IDH kinase/phosphatase; Escherichia coli [Ikeda 1992]
- IDH-K/P; Escherichia coli [Singh 2001]
- IDHK/P; Escherichia coli [Oudot 1999, Oudot 2001]
- isocitrate dehydrogenase kinase/phosphatase; Escherichia coli [Oudot 1999, Miller 2000, Oudot 2001, Zheng 2012, Yin 2016]

References:
[Wang 1982] Wang, J.Y.J.; Koshland, D.E. The reversible phosphorylation of isocitrate dehydrogenase of Salmonella typhimurium (1982), Arch. Biochem. Biophys., 218, 59-67.
[Nimmo 1984a] Nimmo, G.A.; Borthwick, A.C.; Holms, W.H.; Nimmo, H.G. Partial purification and properties of isocitrate dehydrogenase kinase/phosphatase from Escherichia coli ML308 (1984), Eur. J. Biochem., 141, 401-408.
[Nimmo 1984b] Nimmo, G.A.; Nimmo, H.G. The regulatory properties of isocitrate dehydrogenase kinase and isocitrate dehydrogenase phosphatase from Escherichia coli ML308 and the roles of these activities in the control of isocitrate dehydrogenase (1984), Eur. J. Biochem., 141, 409-414.
[Ikeda 1992] Ikeda, T.P.; Houtz, E.; LaPorte, D.C. Isocitrate dehydrogenase kinase/phosphatase: identification of mutations which selectively inhibit phosphatase activity (1992), J. Bacteriol., 174, 1414-1416.
[Miller 1996] Miller, S.P.; Karschnia, E.J.; Ikeda, T.P.; LaPorte, D.C. Isocitrate dehydrogenase kinase/phosphatase. Kinetic characteristics of the wild-type and two mutant proteins (1996), J. Biol. Chem., 271, 19124-19128.
[El-Mansi 1998] El-Mansi, E.M.T. Control of metabolic interconversion of isocitrate dehydrogenase between the catalytically active and inactive forms in Escherichia coli (1998), FEMS Microbiol. Lett., 166, 333-339.
[Oudot 1999] Oudot, C.; Jaquinod, M.; Cortay, J.C.; Cozzone, A.J.; Jault, J.M. The isocitrate dehydrogenase kinase/phosphatase from Escherichia coli is highly sensitive to in-vitro oxidative conditions role of cysteine67 and cysteine108 in the formation of a disulfide-bonded homodimer (1999), Eur. J. Biochem., 262, 224-229.
[Miller 2000] Miller, S.P.; Chen, R.; Karschnia, E.J.; Romfo, C.; Dean, A.; LaPorte, D.C. Locations of the regulatory sites for isocitrate dehydrogenase kinase/phosphatase (2000), J. Biol. Chem., 275, 833-839.
[Oudot 2001] Oudot, C.; Cortay, J.C.; Blanchet, C.; Laporte, D.C.; Di Pietro, A.; Cozzone, A.J.; Jault, J.M. The "catalytic" triad of isocitrate dehydrogenase kinase/phosphatase from E. coli and its relationship with that found in eukaryotic protein kinases (2001), Biochemistry, 40, 3047-3055.
[Singh 2001] Singh, S.K.; Matsuno, K.; LaPorte, D.C.; Banaszak, L.J. Crystal structure of Bacillus subtilis isocitrate dehydrogenase at 1.55 A. Insights into the nature of substrate specificity exhibited by Escherichia coli isocitrate dehydrogenase kinase/phosphatase (2001), J. Biol. Chem., 276, 26154-26163.
[Singh 2002] Singh, S.K.; Miller, S.P.; Dean, A.; Banaszak, L.J.; LaPorte, D.C. Bacillus subtilis isocitrate dehydrogenase. A substrate analogue for Escherichia coli isocitrate dehydrogenase kinase/phosphatase (2002), J. Biol. Chem., 277, 7567-7573.
[Cozzone 2005] Cozzone, A.J.; El-Mansi, M. Control of isocitrate dehydrogenase catalytic activity by protein phosphorylation in Escherichia coli (2005), J. Mol. Microbiol. Biotechnol., 9, 132-146.
[Yates 2011] Yates, S.P.; Edwards, T.E.; Bryan, C.M.; Stein, A.J.; Van Voorhis, W.C.; Myler, P.J.; Stewart, L.J.; Zheng, J.; Jia, Z. Structural basis of the substrate specificity of bifunctional isocitrate dehydrogenase kinase/phosphatase (2011), Biochemistry, 50, 8103-8106.
[Zheng 2010] Zheng, J.; Jia, Z. Structure of the bifunctional isocitrate dehydrogenase kinase/phosphatase (2010), Nature, 465, 961-965.
[Zheng 2012] Zheng, J.; Yates, S.P.; Jia, Z. Structural and mechanistic insights into the bifunctional enzyme isocitrate dehydrogenase kinase/phosphatase AceK (2012), Philos. Trans. R. Soc. Lond. B Biol. Sci., 367, 2656-2668.
[Yin 2016] Yin, Y.; Li, S.; Gao, Y.; Tong, L.; Zheng, J.; Jia, Z.; Jiang, G.; Wei, Q. Loopbeta3alphaC plays an important role in the structure and function of isocitrate dehydrogenase kinase/phosphatase (2016), FEBS Lett., 590, 3144-3154.